Mitochondrial antiviral-signalling protein is a client of the BAG6 protein quality control complex
Mitochondrial antiviral-signalling protein is a client of the BAG6 protein quality control complex. Peristera Roboti, et al. J Cell Sci. 2022 May 1;135(9):jcs259596. PMC9264363, F7

Working model for the role of the BAG6 complex during MAVS biogenesis. The molecular basis for the post-translational targeting and insertion of TA proteins such as MAVS into the mitochondrial outer membrane (MOM) are poorly defined () (pathway 1a). Failed mitochondrial import can result in the mislocalisation of MAVS to the cytosol, where it may be recognised by one or more quality control machineries and targeted for proteasomal degradation () (pathway 1b). A fraction of newly synthesised MAVS also engages the BAG6 complex either directly (pathway 3) or after transfer from SGTA (pathway 2). In the later case, SGTA may bind MAVS as its TMD leaves the ribosomal exit tunnel or after its release into the cytosol (). The BAG6 complex acts upstream of MAVS ‘misinsertion’ into the ER membrane, which is most likely facilitated by the EMC (pathway 4a). It is currently unknown whether additional factors act between the BAG6 complex and the EMC insertase (pathway 4a, see ?). BAG6 binding might also enable the proteasomal degradation of mislocalised MAVS () (pathway 4b). At the ER membrane, ‘mistargeted’ MAVS can be recognised by the P5A-ATPase ATP13A1 and extracted to the cytosol () (pathway 5a) for either proteasomal degradation (pathway 5b) or reinsertion into the MOM via an ER-SURF pathway () (pathway 5c). The access of an ER-localised pool of MAVS to ER-MOM contacts sites (MAMs) that facilitate MAVS oligomerisation and downstream signalling () (pathway 6) may be modulated by the innate immune response.

Candidate Homo sapiens genes, from OCR of the figure and alias matching: SGTA, MAVS, BAG6, UBL4A, ATP13A1
